Organism: Escherichia coli K-12 MG1655
EC: 3.6.4.13
Location: Cytoplasmic
General function: Replication, recombination and repair
Specific function: RNA-dependent ATPase activity. Acts in 50S ribosomal subunit biogenesis at low temperatures, acting before deaD/csdA. Suppressor of a mutant defective in 50S ribosomal subunit assembly. Probably interacts with 23S ribosomal RNA

## Metabolites
Adenosine triphosphate; ADP; Inorganic phosphate; Water

## Gene Ontology
Function: adenyl nucleotide binding; adenyl ribonucleotide binding; ATP binding; ATP-dependent helicase activity; ATPase activity; ATPase activity, coupled; binding; catalytic activity; helicase activity; hydrolase activity; hydrolase activity, acting on acid anhydrides; hydrolase activity, acting on acid anhydrides, in phosphorus-containing anhydrides; nucleic acid binding; nucleoside binding; nucleoside-triphosphatase activity; purine nucleoside binding; pyrophosphatase activity

## References
PMID 15196029, PMID 9278503, PMID 15148362, PMID 16738553, PMID 2461520

Protein: ATP-dependent RNA helicase srmB (srmB, b2576, UniProt P21507)